Potential pathways by which abscisic acid (ABA) influences 2-acetyl-1-pyrroline (2-AP) biosynthesis in aromatic rice
Exogenous application of abscisic acid enhanced 2-acetyl-1-pyrroline biosynthesis, accumulation, and antioxidant activities in aromatic rice. Sicheng Deng, et al. BMC Plant Biol. 2025;25(NA). PMC11889768, F11

The potential pathways by which abscisic acid (ABA) influences 2-acetyl-1-pyrroline (2-AP) biosynthesis in aromatic rice. ODC: ornithine decarboxylase; OAT: ornithine aminotransferase; P5CS: 1-pyrroline-5-carboxylate synthetase; PDH: proline dehydrogenase; P5C: 1-pyrroline-5-carboxylic acid; DAO: diamine oxidase; P5CDH: pyrroline-5-carboxylase dehydrogenase; MGO: methylglyoxal; GABald: γ-aminobutyl aldehyde; BADH: betaine aldehyde dehydrogenase; GABA: γ-aminobutyric acid

Automatic matches of the figure's words to Homo sapiens gene names (unchecked): DAO, OAT, PRODH
